MNXR181073: alcohol dehydrogenase [NAD(P)+]

Reaction: butanal (MNXM1017) + NADH (MNXM10) + H(+) (MNXM1) = butan-2-ol (MNXM731152) + NAD(+) (MNXM8)
Mass and charge balanced.
Compounds:
- butanal (MNXM1017; chebi:15743), C4H8O, charge 0, SMILES CCCC=O
- NADH (MNXM10; chebi:57945), C21H27N7O14P2, charge -2, SMILES NC(=O)C1=CN([C@@H]2O[C@H](COP(=O)([O-])OP(=O)([O-])OC[C@H]3O[C@@H](N4C=NC5=C4N=CN=C5N)[C@H](O)[C@@H]3O)[C@@H](O)[C@H]2O)C=CC1
- H(+) (MNXM1; mnx:PROTON), H, charge 1, SMILES [H+]
- butan-2-ol (MNXM731152; chebi:35687), C4H10O, charge 0, SMILES CCC(C)O
- NAD(+) (MNXM8; chebi:57540), C21H26N7O14P2, charge -1, SMILES NC(=O)C1=CC=C[N+]([C@@H]2O[C@H](COP(=O)([O-])OP(=O)([O-])OC[C@H]3O[C@@H](N4C=NC5=C4N=CN=C5N)[C@H](O)[C@@H]3O)[C@@H](O)[C@H]2O)=C1
EC numbers: 1.1.1.71 (alcohol dehydrogenase [NAD(P)(+)])

The same reaction in each source database:
- ModelSEED rxn35737 (alcohol dehydrogenase [NAD(P)+]; ALCOHOL-DEHYDROGENASE-NADP+-RXN.c.metaexp.BUTANAL_CPD-326_NAD_NADH; alcohol dehydrogenase [NAD(P)]; alcohol:NAD(P)+ oxidoreductase; aldehyde reductase (NADPH/NADH); retinal reductase): NAD + 1-methyl-1-propanol = NADH + H+ + Butanal
